One subsystem of Sco-GEM, a genome-scale metabolic model of Streptomyces coelicolor A3(2): 1 reaction.
The model file names no subsystems; reactions are grouped by the subsystem or pathway that their identifiers have in BiGG, VMH, KEGG or MetaCyc, so a group may be only a fragment of its pathway.

reaction | equation | compartment | EC | gene rule | PMID
L-rhamnofuranose ring forming | L-Rhamnulose -> L-rhamnulofuranose | cytoplasm | - | - | -

Subsystem: superpathway of fucose and rhamnose degradation